Pathway figure: Direct and indirect effects of radiotherapy, chemotherapy, and protein kinase inhibitors on NK cell activity
Paper: Natural Killer Cells and Anti-Cancer Therapies: Reciprocal Effects on Immune Function and Therapeutic Response. Elisa C. Toffoli, et al. Cancers (Basel). 2021 Feb;13(4):711. PMC7916216, F2
Possible Homo sapiens genes, matched automatically to the figure's text: CXCL16, HLA-G, BRAF, GSK3B, TAM, ULBP2, MICA

Caption: Direct and indirect effects of radiotherapy, chemotherapy, and protein kinase inhibitors on NK cell activity. Radiotherapy (A) and chemotherapy (B) cause cell damage, often leading to NK cell impairment, whereas protein kinase inhibitors (C) target specific signaling pathways resulting in either increased or decreased NK cell activity depending on the pathway involved. These treatments can also induce the modulation of various NK cell ligands on tumor cells and the release of damage-associated molecular patterns (DAMPs), indirectly affecting NK cell functions. Red arrows: inhibitory effects; green arrows: stimulatory effects; blue arrows: indirect effects, modulating the tumor cell’s susceptibility to NK-mediated cytolysis. ULBP1-6: UL16 binding protein 1-6; MICA: MHC class I polypeptide–related sequence; TRAIL: tumor necrosis factor-related apoptosis-inducing ligand; HLA: human leukocyte antigen; PD-(L)1: programmed cell death protein (ligand) 1, NKG: natural killer receptor; NCR: natural cytotoxicity receptors; BRAF: B-rapidly accelerated fibrosarcoma; GSK-3β: Glycogen synthase kinase-3β; JAK: Janus kinase.
